Organism: Homo sapiens
Assembly: Heterotrimer

Components:
1. the complex Follicle-stimulating hormone complex (CPX-665), 1 copy
2. FSHR (Follicle-stimulating hormone receptor, UniProt P23945-3), 1 copy

All protein subunits: CGA, FSHB, FSHR
Evidence: biological system reconstruction evidence based on inference from background scientific knowledge used in manual assertion (ECO:0005547)
References: PMID 15662415, PMID 24692546, PMID 22802634, PMID 35002517, PMID 34717708

Complex: Follicle Stimulating Hormone, type 3 receptor complex
Complex Portal accession: CPX-26651

Gonadotropin-receptor complex. Follicle stimulating hormone (FSH) mediates a diverse range of functions by binding to one of four FSH receptor (FSHR) isoforms. Follicle stimulating receptor isoform 3 (FSHR-3) binds FSH promoting mitotic activity and cell growth by activating the MAPK-ERK pathway in granulosa cells in a cyclic adenosine monophosphate (cAMP)-independent manner. MAPK-ERK activation regulates cell proliferation (including ovarian stem cells) through the modulation of calcium-dependent channels. FSHR-3 is thought to be the dominant form in developing follicles and ovarian stem cells.

Properties: FSHR-3 possesses an extracellular domain and a single transmembrane domain, with a topology similar to growth factor type 1 receptor. FSHR-3 binds FSH to promote MAPK activity and cell growth.

Gene Ontology: receptor complex (GO:0043235); MAPK cascade (GO:0000165)